diallyl sulfone
Rattus norvegicus, Comparative Toxicogenomics Database, MeSH C068327

Diallyl sulfone results in increased expression of mRNA:
- Cyp2b1, Cyp2b2 (PMID 8390837)

Diallyl sulfone results in increased expression of protein:
- Cyp2b1, Cyp2b2 (PMID 8390837)

Interactions in context:
- GH1 protein inhibits the reaction [diallyl sulfone results in increased expression of CYP2B1 mRNA] (PMID 8390837)
- GH1 protein inhibits the reaction [diallyl sulfone results in increased expression of CYP2B2 mRNA] (PMID 8390837)
- diallyl sulfone inhibits the reaction [CYP2E1 protein affects the oxidation of vinyl carbamate] (PMID 17296623)
